Organism: Thioalkalivibrio sulfidiphilus (strain HL-EbGR7)

Sub-pathway: L-leucine from 3-methyl-2-oxobutanoate
Step 2 of 4: 3-isopropylmalate dehydratase large subunit, gene leuC (Tgr7_1245), UniProt B8GQD6, EC 4.2.1.33
  (2R,3S)-3-isopropylmalate = (2S)-2-isopropylmalate [RHEA:32287]
  Cofactors: [4Fe-4S] cluster
  Evidence for the pathway: by sequence model
Step 2 of 4: 3-isopropylmalate dehydratase small subunit, gene leuD (Tgr7_1246), UniProt B8GQD7, EC 4.2.1.33
  (2R,3S)-3-isopropylmalate = (2S)-2-isopropylmalate [RHEA:32287]
  Evidence for the pathway: by sequence model

Pathway: L-leucine biosynthesis (amino-acid biosynthesis) in Thioalkalivibrio sulfidiphilus (strain HL-EbGR7).
